SynGO synapse annotation of Arf6
Organism: Rattus norvegicus
Type: Gene Ontology causal activity model
Rationale: Colocalisation of Arf6 with synaptophysin puncta in double-immunolabeling of primary hippocampal neurons is indicative of presynaptic localization. 17/02/2021 Dnyanada: Figure S1B shows that Arf6 also colocalises with presynaptic marker VGlut1. Figure S3 shows that the anti-Arf6 antibody (AVIVA SYSTEM BIOLOGY, ARP54598-P050, 1:100) used in the study did not produce a signal in arf6-knockdown condition, and the effect was rescued indicating that the antibody might be specific for Arf6. Arf6 also colocalises with postsynaptic marker "homer" and a separate annotation has been made for the term "postsynapse" (SynGO ID:4529). Experimental description: M&M Hippocampal primary culture Pregnant rats were killed by inhalation of CO2, and 18-day-old embryos were immediately removed by Cesarean section.

Annotated activities:
1. activity of Arf6 [cell-based assay, confocal microscopy, immunodetection assay: PMID 26731518]
   occurs in: presynapse (part of hippocampal formation) [PMID 26731518]

Gene products: Arf6